Organism: Homo sapiens
Source: miRTarBase
Content: experimentally tested microRNA to target interactions; genes are those of the organism named

Repressed targets with strong evidence (2):
- TJP1 (tight junction protein 1): Luciferase reporter assay, Western blotting, In situ hybridization; PMID 32314520
- SMC3 (structural maintenance of chromosomes 3): Luciferase reporter assay, Western blotting, In situ hybridization; PMID 32314520

Weak evidence from HITS-CLIP, PMID 19536157 (2):
ZNF398 PDS5A

Weak evidence from HITS-CLIP, PMID 23313552 (2):
RUFY2, TMEM70

Weak evidence from HITS-CLIP, PMID 23824327 (6):
- PDCD4 (programmed cell death 4)
- PRPF4 (pre-mRNA splicing tri-snRNP complex factor PRPF4)
- SLFN12L (schlafen family member 12 like)
- STAT3 (signal transducer and activator of transcription 3)
- TMEM33 (transmembrane protein 33)
- UTP15 (UTP15 small subunit processome component)

Weak evidence from HITS-CLIP, PMID 27418678 (2):
FGF23 SON

Weak evidence from HITS-CLIP, PMID 28735896 (1):
AFF2

Weak evidence from PAR-CLIP, PMID 20371350 (7):
COX6A1, MAP3K21, COX6A1P2, ZFP36L1, SRSF10, EXOC8, JUN

Weak evidence from PAR-CLIP, PMID 21572407 (17):
AHI1, ARL8A, CNOT6L, DMTF1, EIF2S1, LNPEP, LPGAT1, MFAP3, PRKAA2, PRRC1, RREB1, RRN3, SAMD12, TFAP4, TJAP1, VAT1, ZBTB18

Weak evidence from PAR-CLIP, PMID 22012620 (4):
- ERMP1 (endoplasmic reticulum metallopeptidase 1)
- HADHB (hydroxyacyl-CoA dehydrogenase trifunctional multienzyme complex subunit beta)
- RAB8B (RAB8B, member RAS oncogene family)
- ZMAT3 (zinc finger matrin-type 3)

Weak evidence from PAR-CLIP, PMID 22100165 (8):
ITGA2, CCDC88C, PIAS2, CELF1, RASD2, TP53INP1, ATAD2, ORMDL1

Weak evidence from PAR-CLIP, PMID 22291592 (4):
CDCA7, GATA6, GLDN, TRIM67

Weak evidence from PAR-CLIP, PMID 23446348 (2):
- MTPAP (mitochondrial poly(A) polymerase)
- RAC1 (Rac family small GTPase 1)

Weak evidence from PAR-CLIP, PMID 23592263 (12):
ATP6V0A2, COPZ1, CTSV, CYP8B1, FTSJ3, IL6ST, KLHL11, SLC30A7, SPRED1, ZNF639, ZNF669, ZNF788P

Weak evidence from PAR-CLIP, PMID 23708386 (1):
ZNRF1

Weak evidence from PAR-CLIP, PMID 26701625 (3):
CCND1, HMGA2, MAP4

Weak evidence from PAR-CLIP, PMID 27292025 (4):
- KLF12 (KLF transcription factor 12)
- LRCH3 (leucine rich repeats and calponin homology domain containing 3)
- ASAP1 (ArfGAP with SH3 domain, ankyrin repeat and PH domain 1)
- RAP1GAP2 (RAP1 GTPase activating protein 2)

microRNA: hsa-miR-4720-3p
